MNXR96620: CEPTE 18 0 20 4

Reaction: CMP (MNXM1103302) + Phosphatidylethanolamine (homo sapiens, C18:0, C20:4) cytosol (MNXM148426) = CDP-ethanolamine (MNXM1103456) + Diacylglycerol (homo sapiens, C18:0, C20:4) cytosol (MNXM146144)
Not balanced or not checked.
Compounds:
- CMP (MNXM1103302; chebi:60377), C9H12N3O8P, charge -2, SMILES NC1=NC(=O)N([C@@H]2O[C@H](COP(=O)([O-])[O-])[C@@H](O)[C@H]2O)C=C1
- Phosphatidylethanolamine (homo sapiens, C18:0, C20:4) cytosol (MNXM148426; biggM:pe_hs_18_0_20_4)
- CDP-ethanolamine (MNXM1103456; chebi:57876), C11H19N4O11P2, charge -1, SMILES NC1=NC(=O)N([C@@H]2O[C@H](COP(=O)([O-])OP(=O)([O-])OCC[NH3+])[C@@H](O)[C@H]2O)C=C1
- Diacylglycerol (homo sapiens, C18:0, C20:4) cytosol (MNXM146144; biggM:dag_hs_18_0_20_4)

The same reaction in each source database:
- BiGG CEPTE_18_0_20_4 (CEPTE 18 0 20 4): CMP C9H12N3O8P + H+ + Phosphatidylethanolamine (homo sapiens, C18:0, C20:4) cytosol = CDPethanolamine C11H19N4O11P2 + Diacylglycerol (homo sapiens, C18:0, C20:4) cytosol
